MNXR118955: sorbitol-6-phosphatase

Reaction: galactitol (MNXM1233) + phosphate (MNXM9) = galactitol 1-phosphate (MNXM731248) + H2O (WATER)
Mass and charge balanced.
EC numbers: 3.1.3.50 (sorbitol-6-phosphatase)

The same reaction in each source database:
- MetaCyc RXN-14817: galactitol 1-phosphate + H2O => galactitol + phosphate
- ModelSEED rxn45414: H2O + Galactitol 1-phosphate = Phosphate + Dulcose
